SynGO synapse annotation of Myo5a
Organism: Mus musculus
Type: Gene Ontology causal activity model
Rationale: Fig.1: "Absence of the delayed mGluR1-dependent Ca2+ transient in dl20J/dl20J PN spines and hypothetical models for how myosin-Va might function to localize the ER Ca2+ store to spines" Fig.2: "The translocation of ER into spines is disrupted in dl20J/dl20J PNs" Fig.3: "mGFP-myosin-Va expressed in dl20J/dl20J PNs rescues ER targeting and accumulates at the tip of the spine ER" Fig.4: "Myosin-Va is present at the leading tip of the ER tubule as the organelle translocates into a spine" Final implementation: 'establishment of endoplasmic reticulum localization to postsynapse (GO:0099089)' part_of 'regulation of postsynaptic cytosolic calcium levels (GO:0099566)'. Experimental description: - "Parasagittal slices (250 μm thick) were cut from the cerebellar vermis of dv/dl20J or dl20J/dl20J mice at ...." - Overexpressed protien is of mouse species: ". Plasmids pL7-mGFP-myosin-Va and pL7-mCherry-Myosin-Va correspond to pL7-mGFP and pL7-mCherry, respectively, which contain (in frame and downstream of mGFP or mCherry) the cDNA encoding the full-length, WT, brain-spliced isoform43 of mouse myosin-Va"
Gene products: Myo5a

Annotated activities:
1. activity of Myo5a [cell-based assay, confocal microscopy, knockout, microscopy, over expression analysis: PMID 21151132]
   part of: regulation of postsynaptic cytosolic calcium ion concentration (occurs in glutamatergic synapse (part of cerebellum)) [PMID 21151132]